# phage tail protein
KEGG ortholog K06906
Symbol: gpU

[Functional classification]
KEGG Orthology (KO) > Not Included in Pathway or Brite > Poorly characterized > Function unknown

[Genes in model organisms]
Pseudomonas aeruginosa PAO1: PA0626

[Cross-references]
COG: COG3499
